Participants:
- 4-(2-aminophenyl)-2,4-dioxobutanoate: CHEBI:58147; formula C10H8NO4, charge -1; SMILES Nc1ccccc1C(=O)CC(=O)C(=O)[O-]
- kynurenate: CHEBI:58454; formula C10H6NO3, charge -1; SMILES O=C([O-])c1cc(O)c2ccccc2n1
- H2O [water]: CHEBI:15377; formula H2O, charge 0; SMILES O
Reaction SMILES (left to right): NC1=C(C(=O)CC(=O)C(=O)[O-])C=CC=C1>>O=C([O-])C1=NC2=C(C=CC=C2)C(O)=C1.[H]O[H]
Status: approved, chemically balanced.

Literature: PMID:1218085, PMID:19029248, PMID:11880382, PMID:30873412, PMID:16262702, PMID:7493966, PMID:13449053, PMID:13357462, PMID:15556614

These participants make up RHEA:42452: 4-(2-aminophenyl)-2,4-dioxobutanoate = kynurenate + H2O
Cross-references: Reactome R-HSA-893597.3; EcoCyc RXN-10720; MetaCyc RXN-10720; KEGG R03445
Comment: This reaction can occur spontaneously. RHEA:42452 part of RHEA:65560 RHEA:42452 part of RHEA:65896 RHEA:42452 part of RHEA:65916 RHEA:42452 part of RHEA:66044 RHEA:42452 part of RHEA:66052 RHEA:42452 part of RHEA:66060 RHEA:42452 part of RHEA:66068 RHEA:42452 part of RHEA:66076 RHEA:42452 part of RHEA:66084 RHEA:42452 part of RHEA:66092 RHEA:42452 part of RHEA:66100 RHEA:42452 part of RHEA:69096 RHEA:42452 part of RHEA:69104 RHEA:42452 part of RHEA:70047
